Relations of Homo sapiens MGP in Comparative Toxicogenomics Database, through Pathway Commons
This database curates links between chemicals and genes. Its gene-to-gene pairs are inferred by rule, often only because both genes are linked to the same chemical, so the cited papers may not show a direct effect.

MGP has its expression controlled by ESR1 [PMID 20884965]; ESR2 [PMID 20884965]; INS [PMID 28628672]; PIK3CA [PMID 20453058].
MGP has its state changed by ADRA1A [PMID 18369157, 20030735]; ADRA1B [PMID 18369157, 20030735]; ADRA1D [PMID 18369157, 20030735]; ADRA2A [PMID 18369157, 20030735]; ADRA2B [PMID 18369157, 20030735]; ADRA2C [PMID 18369157, 20030735]; AGT [PMID 18331727, 18369157]; AKT1 [PMID 16094411, 18369157]; ATP2B1 [PMID 16452157, 18369157]; ATP2B4 [PMID 16452157, 18369157]; BDKRB1 [PMID 18369157]; BDKRB2 [PMID 15363968, 17571167, 18054572, 18369157]; C5 [PMID 18369157, 19284563, 19346296]; CASR [PMID 17041782, 18369157, 19781536, 21562303]; CAV3 [PMID 18369157, 21294223]; CCL11 [PMID 10984371, 18369157]; CCL13 [PMID 10984371, 18369157]; CCL2 [PMID 10984371, 16771778, 18369157]; CCL5 [PMID 10984371, 18369157]; CCL7 [PMID 10984371, 18369157]; CCR10 [PMID 12055238, 18369157]; CCR4 [PMID 12055238, 18369157]; CCR8 [PMID 12055238, 18369157]; CCR9 [PMID 12055238, 18369157]; CD28 [PMID 14607919, 18369157].
MGP has its state changed by CHRM1 [PMID 12456425, 18369157]; CHRNA7 [PMID 18369157, 21051662, 21715663]; CHRNB2 [PMID 18369157, 21715663]; CXCL10 [PMID 18369157, 25833952]; CXCL12 [PMID 10984371, 11872090, 18369157]; CXCL2 [PMID 18369157, 25833952]; CXCL5 [PMID 18369157, 25833952]; CXCL8 [PMID 10984371, 11298490, 15748943, 18369157]; CXCL9 [PMID 12517959, 18369157, 25833952]; CXCR1 [PMID 11298490, 12055238, 18369157]; CXCR2 [PMID 11298490, 18369157, 25833952]; CXCR3 [PMID 12055238, 12517959, 18369157, 25833952]; CXCR4 [PMID 12055238, 18369157]; CXCR5 [PMID 12055238, 18369157]; CYP2E1 [PMID 18369157, 19028543]; CYSLTR1 [PMID 8014876, 9934474, 10391245, 10462554, 10509933, 11093801 and 6 more]; CYSLTR2 [PMID 11093801, 18369157]; EDN1 [PMID 18369157, 19429182]; EGF [PMID 11527950, 18369157]; F2 [PMID 2125206, 18369157, 22244921]; F2RL1 [PMID 16793902, 17571167, 18369157]; F2RL3 [PMID 16702038, 18369157]; GPBAR1 [PMID 18369157, 23022524]; HCAR3 [PMID 18369157, 19237584]; HRH1 [PMID 2419744, 11238657, 18369157, 19443731, 32061592].
MGP has its state changed by HRH4 [PMID 11181941, 17507084, 18369157]; IFNG [PMID 18369157, 23747339, 26609140]; IL1B [PMID 18369157, 23747339]; ITPR1 [PMID 17241155, 18369157]; KCNN4 [PMID 14985237, 18369157]; KDR [PMID 18369157]; KNG1 [PMID 10535458, 15363968, 18054572, 18369157]; OR1D2 [PMID 18369157, 21454470]; P2RX3 [PMID 12694404, 18369157]; P2RX7 [PMID 18369157]; P2RY1 [PMID 12694404, 18369157]; P2RY2 [PMID 18369157]; P2RY4 [PMID 12694404, 18369157]; PAFAH1B1 [PMID 15001556, 18369157]; PDGFB [PMID 18369157, 19576918]; PKD1 [PMID 15001556, 18369157]; PKD2 [PMID 15001556, 18369157]; PLA2G1B [PMID 15528384, 18369157]; PON2 [PMID 16141008, 18369157]; PRKCE [PMID 16793902, 18369157]; PRKD1 [PMID 15471852, 18369157]; PTGDR2 [PMID 16256979, 18369157]; PTGIR [PMID 18369157]; PTH [PMID 16094769, 18369157]; RYR1 [PMID 16372898, 18369157, 18719443, 19191329].
MGP has its state changed by SCT [PMID 1220513, 18369157]; SPHK1 [PMID 18369157]; STIM1 [PMID 18369157, 18439569]; TGFA [PMID 9263032, 11527950, 18369157]; TGFB1 [PMID 15703175, 18369157]; TNF [PMID 18369157, 18704935, 23747339, 26609140]; TRPA1 [PMID 17314320, 17684094, 18369157, 19507004]; TRPC1 [PMID 18369157, 24953315]; TRPC6 [PMID 11535132, 14551041, 18369157, 21562303]; TRPM2 [PMID 18369157, 22036725]; TRPM7 [PMID 18369157, 19515901]; TRPV1 [PMID 11606325, 16597917, 17332266, 17508023, 18369157, 19602228]; TRPV2 [PMID 18369157]; TRPV4 [PMID 18355916, 18369157]; TRPV5 [PMID 18369157, 23747339]; TRPV6 [PMID 17292493, 18369157, 19996302, 21146870, 30170189]; VEGFA [PMID 14551041, 18369157, 30524369].
MGP is affected by 17beta-estradiol [PMID 16202921, 16514628, 19619570, 21185374, 28591870, 28711546]; 2,3,7,8-tetrachlorodibenzodioxine [PMID 11752688, 19619570, 33387578, 33956508]; 3-isobutyl-1-methyl-7H-xanthine [PMID 28628672]; 4,4'-sulfonyldiphenol [PMID 28591870, 30951980, 31601247]; Arsenic Trioxide [PMID 20458559, 26705709]; Bisphenol B [PMID 28591870]; CGP 52608 [PMID 28238834]; Ca ++ [PMID 18369157]; Dasatinib [PMID 20579391]; Enterolactone [PMID 19167446]; N(alpha)-methyl-L-tryptophan [PMID 31054353]; Phosphorus [PMID 17715259]; Resveratrol [PMID 19167446]; Vitamin E [PMID 19244175]; afimoxifene [PMID 16514628]; all-trans-retinoic acid [PMID 18703560, 23724009, 23830798]; bazedoxifene [PMID 19914376]; benzo[a]pyrene [PMID 27901495]; bisphenol A [PMID 28591870, 28628672, 28711546, 30951980, 32145629, 35479511]; bisphenol F [PMID 28591870, 30951980]; cadmium atom [PMID 29741670]; choline [PMID 17616785]; coumarin [PMID 19350115]; coumestrol [PMID 19167446]; cyclosporin A [PMID 20106945].
MGP is affected by cytarabine [PMID 21198554]; dexamethasone [PMID 28628672]; doxorubicin [PMID 29803840]; entinostat [PMID 27188386]; ethylenediaminetetraacetic acid [PMID 18369157]; fulvestrant [PMID 16514628]; genistein [PMID 20884965]; hydralazine [PMID 17183730]; indometacin [PMID 28628672]; nickel atom [PMID 14575637, 24768652, 25583101]; paracetamol [PMID 29067470]; paricalcitol [PMID 17715259]; perfluorononanoic acid [PMID 32588087]; perfluorooctane-1-sulfonic acid [PMID 32588087]; phenobarbital [PMID 19159669]; phylloquinone [PMID 31639794]; progesterone [PMID 18070364, 21795739]; raloxifene hydrochloride [PMID 16514628, 21185374]; sodium arsenite [PMID 25879800]; temozolomide [PMID 31758290]; tert-butyl hydroperoxide [PMID 12766906, 15336504]; tetrathiomolybdate(2-) [PMID 37290678]; trichostatin A [PMID 14575637]; triclosan [PMID 30510588]; troglitazone [PMID 21515302, 25572481].
MGP is affected by valproic acid [PMID 17183730, 29154799].
MGP is in a complex with BMP4; RORA.